Recon3D flux-consistent model: Pyruvate metabolism
Organism: Homo sapiens
32 reactions and 42 genes.

1. Acetyl Coenzyme A Hydrolase (ACOAHi), EC 3.1.2.1
   H2O + Acetyl Coenzyme A → H+ + CoA + Acetate  (cytosol)
   Genes: ACOT12
   Evidence: PMID 16951743, 16951744, 6109001
   Note: NCD. measured in rat brain; 78.7 % identical enzyme cloned from human liver cDNA

2. Acetone Monooxygenase (ACTNMO)
   Oxygen + H+ + NADPH + Acetone → H2O + NADP+ + Hydroxyacetone  (cytosol)
   Genes: CYP2E1
   Evidence: PMID 1537826, 16037240, 8853285
   Note: stoichiometry described in Thornalley PJ. Gen Pharmacol. 1996 Jun;27(4):565-73. PMID: 8853285 NCD

3. Acetol Monooxygenase (ACTLMO)
   Oxygen + H+ + NADPH + Hydroxyacetone → 2 H2O + NADP+ + Methylglyoxal  (cytosol)
   Genes: CYP2E1
   Evidence: PMID 1537826, 16037240, 8853285
   Note: stoichiometry described in Thornalley PJ. Gen Pharmacol. 1996 Jun;27(4):565-73. PMID: 8853285 NCD

4. Aldose Reductase (Methylglyoxal) (ALR2), EC 1.1.1.21
   H+ + NADPH + Methylglyoxal → NADP+ + Hydroxyacetone  (cytosol)
   Genes: AKR1A1 or AKR7A2 or AKR1A1 or AKR1B1
   Evidence: PMID 12071861, 1537826, 9823300

5. Aldose Reductase (Acetol) (ALR3), EC 1.1.1.21
   H+ + NADPH + Hydroxyacetone → NADP+ + (S)-Propane-1,2-Diol  (cytosol)
   Genes: AKR1A1 or AKR7A2 or AKR1A1 or AKR1B1
   Evidence: PMID 12071861, 1537826, 9823300

6. Alcohol Dehydrogenase (L-1, 2-Propanediol) (ALCD21_L), EC 1.1.1.1
   NAD+ + (S)-Propane-1,2-Diol → H+ + NADH + (S)-Lactaldehyde  (cytosol)
   Genes: ADH6 or ADH1B or ADH1B and ADH1A or ADH5 or ADH1C or PTGR3 or ADHFE1 or ADH4 or ADH1A or (ADH1C and ADH1A) or PTGR3 or (ADH1B and ADH1C) or ADH7
   Evidence: PMID 15987839, 2296157

7. Alcohol Dehydrogenase (L-Lactaldehyde) (ALCD22_L), EC 1.1.1.21, 1.1.1.6, 1.1.1.78
   NAD+ + (S)-Lactaldehyde → H+ + NADH + Methylglyoxal  (cytosol)
   Genes: ADH1C or ADHFE1 or (ADH1C and ADH1A) or ADH4 or ADH6 or PTGR3 or (ADH1B and ADH1A) or ADH5 or ADH1A or ADH1B or PTGR3 or ADH7 or (ADH1B and ADH1C)
   Evidence: PMID 15987839, 2296157

8. 2-Oxopropanal:NADP+ Oxidoreductase (r0055), EC 1.2.1.49
   H2O + NADP+ + Methylglyoxal → 2 H+ + Pyruvate + NADPH  (cytosol)
   Evidence: PMID 20958, 4383524, 4391087, 6014, 7107625, 7107626, 7144586, 7763257, 7993370
   Note: IT added 2 protons (are there really 2 protons produced?)

9. D-Lactate Dehydrogenase (LDH_D), EC 1.1.1.28
   NAD+ + (R)-Lactate ⇌ H+ + Pyruvate + NADH  (cytosol)
   Genes: LDHD or LDHD
   Evidence: PMID 11955284, 12127981
   Note: See also LDL_L. D-lactate metabolism measured in rat mitochondria; probably depend on D-LDH activity in matrix plus transport activity across mitochondrial membrane; putative human D-LDH cloned ; D-lactate formed in nanomolar concentrations via the methylglyoxal pathway; D- -hydroxy acid dehydrogenase (EC 1.1.99.6)

10. Lactoylglutathione Lyase (LGTHL), EC 4.4.1.5
   Methylglyoxal + Reduced Glutathione → (R)-S-Lactoylglutathionate  (cytosol)
   Genes: GLO1
   Evidence: PMID 7684374, 8449929

11. D-Lactaldehyde:NAD+ Oxidoreductase (Glutathione-Formylating) (LALDO), EC 1.1.1.1
   NAD+ + (R)-Lactaldehyde + Reduced Glutathione ⇌ H+ + NADH + (R)-S-Lactoylglutathionate  (cytosol)
   Genes: ADH5
   Note: EC 1.2.1.1 NCD

12. Hydroxyacylglutathione Hydrolase (GLYOX), EC 3.1.2.6
   H2O + (R)-S-Lactoylglutathionate → H+ + Reduced Glutathione + (R)-Lactate  (cytosol)
   Genes: HAGH or HAGHL or HAGHL
   Evidence: PMID 15117945, 8550579

13. (R)-Lactate:Ferricytochrome-C 2-Oxidoreductase (HMR_3859), EC 1.1.2.4
   2 Ferricytochrome C [mitochondrion] + (R)-Lactate [cytosol] → 2 H+ [cytosol] + Pyruvate [cytosol] + 2 Ferrocytochrome C [mitochondrion]
   Genes: LDHD or CYB5D1

14. Glyoxylate Reductase (NADP+) (HMR_8501), EC 1.1.1.79, 1.1.1.81
   H+ + NADPH + Methylglyoxal → NADP+ + (R)-Lactaldehyde  (cytosol)
   Genes: GRHPR

15. Alcohol Dehydrogenase (D-Lactaldehyde) (ALCD22_D), EC 1.1.1.78
   NAD+ + (R)-Lactaldehyde → H+ + NADH + Methylglyoxal  (cytosol)
   Genes: ADH1C or ADHFE1 or (ADH1C and ADH1A) or ADH4 or ADH6 or PTGR3 or (ADH1B and ADH1A) or ADH5 or ADH1A or ADH1B or PTGR3 or ADH7 or (ADH1B and ADH1C)
   Evidence: PMID 15987839, 2296157

16. Lactaldehyde Dehydrogenase (LCADi_D), EC 1.2.1.21
   H2O + NAD+ + (R)-Lactaldehyde → 2 H+ + NADH + (R)-Lactate  (cytosol)
   Genes: ALDH3A1 or ALDH9A1 or ALDH1A2 or ALDH3A2 or ALDH3B2 or ALDH1A2 or ALDH3B1 or ALDH1A1 or ALDH1A2 or ALDH7A1 or ALDH1A3
   Evidence: PMID 15987839, 2296157, 6487654
   Note: JLR- added irreversible form of LCAD

17. Propane-1, 2-Diol:NADP+ 1-Oxidoreductase (PPDOy), EC 1.1.1.21
   H+ + NADPH + (R)-Lactaldehyde → NADP+ + (R)-Propane-1,2-Diol  (cytosol)
   Genes: AKR7A2 or AKR1B1 or AKR1A1 or AKR1A1
   Evidence: PMID 12071861, 1537826, 9823300

18. Alcohol Dehydrogenase (D-1, 2-Propanediol) (ALCD21_D), EC 1.1.1.1
   NAD+ + (R)-Propane-1,2-Diol → H+ + NADH + (R)-Lactaldehyde  (cytosol)
   Genes: ADH4 or PTGR3 or ADH1B or ADH5 or ADH7 or (ADH1B and ADH1A) or ADH1A or ADH6 or ADHFE1 or (ADH1B and ADH1C) or (ADH1C and ADH1A) or PTGR3 or ADH1C
   Evidence: PMID 15987839, 2296157

19. Lactaldehyde Dehydrogenase (LCADi), EC 1.2.1.21
   H2O + NAD+ + (S)-Lactaldehyde → 2 H+ + NADH + (S)-Lactate  (cytosol)
   Genes: ALDH3A1 or ALDH9A1 or ALDH1A2 or ALDH3A2 or ALDH3B2 or ALDH1A2 or ALDH3B1 or ALDH1A1 or ALDH1A2 or ALDH7A1 or ALDH1A3
   Evidence: PMID 15987839, 2296157, 6487654
   Note: JLR- added irreversible form of LCAD

20. L-Lactate Dehydrogenase, Cytosolic/Mitochondrial (L_LACDcm), EC 3.7.1.3
   2 Ferricytochrome C [mitochondrion] + (S)-Lactate [cytosol] → 2 H+ [cytosol] + Pyruvate [cytosol] + 2 Ferrocytochrome C [mitochondrion]
   Genes: CYB5D1
   Evidence: PMID 18831974
   Note: NCD/TDV. This reaction exists in yeast, but no evidence could be found this exists in humans. However, there may be intramitochondrial lactate dehydrogenase and lactate transport into mitochondria

21. Propane-1, 2-Diol:NAD+ 1-Oxidoreductase (HMR_3855), EC 1.1.1.21
   H+ + NADPH + (S)-Lactaldehyde → NADP+ + (R)-Propane-1,2-Diol  (cytosol)
   Genes: AKR1B1 or AKR1B10

22. Hydroxyacylglutathione Hydrolase, Mitochondrial (GLYOXm), EC 3.1.2.6
   H2O + (R)-S-Lactoylglutathionate → H+ + (R)-Lactate + Reduced Glutathione  (mitochondrion)
   Genes: HAGH
   Evidence: PMID 15117945, 8550579

23. Lactaldehyde Dehydrogenase, Mitochondrial (LCADim), EC 1.2.1.3
   H2O + NAD+ + (S)-Lactaldehyde → 2 H+ + NADH + (S)-Lactate  (mitochondrion)
   Genes: ALDH6A1 or ALDH5A1 or ALDH4A1 or ALDH18A1 or ALDH2 or ALDH5A1 or ALDH1B1 or ALDH4A1
   Evidence: PMID 15987839, 2296157, 6487654

24. L-Lactate Dehydrogenase (LDH_Lm), EC 1.1.1.27
   NAD+ + (S)-Lactate ⇌ H+ + NADH + Pyruvate  (mitochondrion)
   Genes: LDHA or LDHB or LDHD
   Evidence: PMID 15987839, 9927705
   Note: This follows the convention of L-LACtm Also see LDL_D.

25. Pyruvate Carboxylase (PCm), EC 6.4.1.1
   Pyruvate + ATP + Bicarbonate → H+ + ADP + Orthophosphate + Oxaloacetate  (mitochondrion)
   Genes: PC or PC
   Evidence: PMID 6548474
   Note: TV Metabolism at a glance

26. Malic Enzyme (NAD), Mitochondrial (ME1m), EC 1.1.1.40
   NAD+ + (S)-Malate → NADH + CO2 + Pyruvate  (mitochondrion)
   Genes: ME2

27. Malic Enzyme (NADP) (ME2), EC 1.1.1.40
   NADP+ + (S)-Malate → Pyruvate + NADPH + CO2  (cytosol)
   Genes: ME1
   Evidence: PMID 1993674

28. Malic Enzyme (NADP), Mitochondrial (ME2m), EC 1.1.1.40
   NADP+ + (S)-Malate → NADPH + CO2 + Pyruvate  (mitochondrion)
   Genes: ME2 or ME3
   Evidence: PMID 1993674

29. Methylglyoxal Synthase (MGSA), EC 4.2.3.3
   Dihydroxyacetone Phosphate → Orthophosphate + Methylglyoxal  (cytosol)
   Evidence: PMID 1537826, 16037240, 8853285
   Note: Previously EC 4.2.99.11 this rxn represents the enzymatic conversion or non-enzymatic fragmentation of dhap to mthgxl - NCD

30. Methyglyoxylate Synthase 2 (from G3P) (MGSA2), EC 4.2.3.3
   Glyceraldehyde 3-Phosphate → Orthophosphate + Methylglyoxal  (cytosol)
   Evidence: PMID 1537826, 16037240, 8853285
   Note: this rxn also represents the enzymatic conversion or non-enzymatic fragmentation of g3p to mthgxl - NCD

31. Acetyl Coenzyme A Hydrolase (r0062), EC 3.1.2.1
   H2O + Acetyl Coenzyme A → H+ + CoA + Acetate  (mitochondrion)
   Genes: ACOT12
   Evidence: PMID 11322891, 12545200, 16951743, 34392, 6151837, 7696329

32. Transport Reaction (r0818)
   Deoxyuridine-5'-Monophosphate [mitochondrion] → Deoxyuridine-5'-Monophosphate [cytosol]
   Evidence: PMID 12657464, 14519855, 16194150